Ligand: AstA
Organism: Drosophila melanogaster
Protein name: Allatostatin-A

Receptors in cell-cell communication lists:
AstA-R1: listed by FlyPhoneDB, FlyPhoneDB2; other; high rank; annotation
AstA-R2: listed by FlyPhoneDB, FlyPhoneDB2; other; high rank; annotation